Type: protein
Organism: Homo sapiens

Targets:
[this protein] down-regulates Cell_invasion (phenotype). PMID 20054866
[this protein] down-regulates Cell_migration (phenotype). PMID 20054866
[this protein] up-regulates the activity of TNFAIP8 by binding. PMID 20607800
[this protein] down-regulates the activity of ADCY1 by binding. PMID 19703466
[this protein] down-regulates ADCY1 by binding. PMID 8327893
[this protein] down-regulates the activity of ADCY5 by binding. PMID 8119955
[this protein] down-regulates the activity of ADCY6 by binding. PMID 8119955
[this protein] down-regulates Adenylate_cyclase (protein family) by binding. PMID 8327893

Regulator: GNAI2
Identifier: P04899
Protein name: Guanine nucleotide-binding protein G(i) subunit alpha-2